RhoA/ROCK signalling pathway in PH pathogenesis
Novel Molecular Mechanisms of Pulmonary Hypertension: A Search for Biomarkers and Novel Drug Targets—From Bench to Bed Site. Damian Gajecki, et al. Oxid Med Cell Longev. 2020;2020:7265487. PMC7261339, F1

RhoA/ROCK signalling pathway in PH pathogenesis. CaM: calmodulin; eNOS: endothelial nitric oxide synthase; Kv: voltage-gated K+ channels; MAPK: mitogen-activated protein kinase; MLCK: myosin light chain kinase; MP: myosin phosphatase; NO: nitric oxide; PASMC: pulmonary arterial smooth muscle cell; PDGF-BB: Platelet-Derived Growth Factor BB; P-MLC: phosphorylated myosin light chain; PTEN: phosphatase and tensin homolog; RhoA: G protein Ras homolog family member A; ROCK: Rho-associated protein kinase; VOCCs: voltage-operated Ca2+ channels. (+) activation, (−) inhibition, and (←) inhibitor.

Text mining of the figure suggests these Homo sapiens genes: RHOA, PTEN, SMAD1, CDK2, CDK4
